aeon_models model_map4_RA_M1_macrophage (SBML model, repository sybila/casq-fork) (part 3 of 3)

Created by CaSQ 1.3.1

- c-FOS_rna: level 1 if sa54 = 1 and csa9 = 1; otherwise 0
   inputs: AP-1_phosphorylated (activates), RELA/NFKB1_complex_M1 macrophage : nucleus_1 (activates)
   Reference hsa04668+2353
- MMP9: level 1 if sa54 = 1 and csa9 = 1; otherwise 0
   inputs: AP-1_phosphorylated (activates), RELA/NFKB1_complex_M1 macrophage : nucleus_1 (activates)
   Reference hsa04668+4318
- MMP14: level 1 if sa54 = 1 and csa9 = 1; otherwise 0
   inputs: AP-1_phosphorylated (activates), RELA/NFKB1_complex_M1 macrophage : nucleus_1 (activates)
   Reference hsa04668+4323
- Vegfc_rna: level 1 if sa54 = 1 and csa9 = 1 and sa192 = 1 and csa66 = 1 and csa89 = 1; otherwise 0
   inputs: AP-1_phosphorylated (activates), RELA/NFKB1_complex_M1 macrophage : nucleus_1 (activates), NFAT5 (activates), STAT3/STAT3_complex (activates), HIF1_complex (activates)
   PMID 27520842, PMID 16007214, PMID 24099156
   Reference hsa04668+7424
- CSF2_M1 macrophage : Extracellular Space: level 1 if sa2455 = 1; otherwise 0
   inputs: CSF2_M1 macrophage : Secreted components (activates)
- NOS2: level 1 if sa64 = 1; otherwise 0
   inputs: NOS2_rna (activates)
- NOS2_phosphorylated: level 1 if sa228 = 1 and sa123 = 1; otherwise 0
   inputs: NOS2 (activates), AKT1 (activates)
- nitric oxide_simple_molecule: level 1 if sa227 = 1 and sa229 = 1; otherwise 0
   inputs: O2_simple_molecule (activates), NOS2_phosphorylated (activates)
   PMID 12105209
- BCL2: level 1 if sa83 = 1 or sa231 = 1 and sa233 = 0 and csa56 = 0 and sa286 = 0; otherwise 0
   inputs: Bcl2_rna (activates), BCL2 (activates), BAD_M1 macrophage :Mitochondria membrane (inhibits), RXRa/NUR77_complex (inhibits), Bim (inhibits)
   Reference hsa04151+572 Reference hsa04151+6256 Reference hsa04210+10018
- BAD_M1 macrophage :Mitochondria membrane: level 1 if sa127 = 1; otherwise 0
   inputs: BAD_M1 macrophage : Cytoplasm (activates)
- FADD: level 1 if csa12 = 1 or csa30 = 1 or csa91 = 1; otherwise 0
   inputs: MYD88/TIRAP/TOLLIP_complex_M1 macrophage : Cytoplasm_active (activates), MYD88/TIRAP_complex_M1 macrophage : Cytoplasm_1 (activates), FASL/FAS_complex (activates)
   Reference hsa04620+4615 Reference hsa04210+355
- CASP8: level 1 if sa235 = 1; otherwise 0
   inputs: FADD (activates)
   Reference hsa04620+8772
- CASP3: level 1 if sa237 = 1 and sa88 = 0; otherwise 0
   inputs: CASP8 (activates), XIAP (inhibits)
   Reference hsa04620+841 Reference hsa04210+331
- CASP7: level 1 if sa237 = 1 and sa88 = 0; otherwise 0
   inputs: CASP8 (activates), XIAP (inhibits)
   Reference hsa04620+841 Reference hsa04210+331
- TRAF1_rna: level 1 if csa9 = 1 and sa192 = 1; otherwise 0
   inputs: RELA/NFKB1_complex_M1 macrophage : nucleus_1 (activates), NFAT5 (activates)
   PMID 22312110
   Reference hsa04064+7185
- CCL4: level 1 if csa9 = 1; otherwise 0
   inputs: RELA/NFKB1_complex_M1 macrophage : nucleus_1 (activates)
   Reference hsa04064+6351
- MMP3: level 1 if sa54 = 1 and csa9 = 1; otherwise 0
   inputs: AP-1_phosphorylated (activates), RELA/NFKB1_complex_M1 macrophage : nucleus_1 (activates)
   Reference hsa04668+4314
- CCL20: level 1 if csa9 = 1 and sa54 = 1; otherwise 0
   inputs: RELA/NFKB1_complex_M1 macrophage : nucleus_1 (activates), AP-1_phosphorylated (activates)
   Reference hsa04668+6364
- BAX: level 1 if sa258 = 1 and sa231 = 0 and sa281 = 0; otherwise 0
   inputs: BAX (activates), BCL2 (inhibits), BCL2L1 (inhibits)
   Reference hsa04210+581
- apoptosis_phenotype: level 1 if (sa258 = 1 or sa237 = 1 or sa239 = 1 or sa241 = 1 or csa18 = 1 or sa280 = 1 or sa286 = 1 or csa64 = 1 or sa427 = 1 or sa2451 = 1 or sa2456 = 1) and csa9 = 0 and sa88 = 0 and sa92 = 0 and sa231 = 0 and sa2447 = 0 and sa2461 = 0; otherwise 0
   inputs: BAX (activates), CASP8 (activates), CASP3 (activates), CASP7 (activates), RELA/NFKB1_complex_M1 macrophage : nucleus_1 (inhibits), XIAP (inhibits), TLR4/Md2/CD14_complex (activates), p53_phosphorylated (activates), Bim (activates), IFNGR1/IFNGR2_complex (activates), cFLIP (inhibits), BCL2 (inhibits), FAS (activates), IL6_M1 macrophage : Secreted components (inhibits), FASL_M1 macrophage : Secreted components (activates), TNF_M1 macrophage : Secreted components (activates), IL1B_M1 macrophage : Secreted components (inhibits)
- angiogenesis_phenotype: level 1 if sa206 = 1 or sa230 = 1 or sa2 = 1 or sa355 = 1 or sa2453 = 1 or sa2836 = 1; otherwise 0
   inputs: JAG1 (activates), nitric oxide_simple_molecule (activates), p38 MAP KINASE_phosphorylated_M1 macrophage : nucleus (activates), hif1a_rna (activates), CXCL12_M1 macrophage : Secreted components (activates), EDN1 (activates)
- Cell chemotaxis/migration_phenotype: level 1 if sa256 = 1 or sa107 = 1 or sa199 = 1 or sa103 = 1 or sa153 = 1 or sa157 = 1 or sa160 = 1 or sa107 = 1 or sa199 = 1 or sa220 = 1 or sa2452 = 1 or sa2456 = 1; otherwise 0
   inputs: CCL20 (activates), CCL3 (activates), CCL5 (activates), CXCL1_M1 macrophage : Secreted components (activates), CXCL10 (activates), CXCL11 (activates), CXCL9 (activates), MMP14 (activates), IL8_M1 macrophage : Secreted components (activates), TNF_M1 macrophage : Secreted components (activates)
- inflammation_phenotype: level 1 if (csa40 = 1 or sa256 = 1 or sa199 = 1 or sa165 = 1 or sa98 = 1 or sa15 = 1 or sa142 = 1 or sa220 = 1 or sa129 = 1 or csa9 = 1 or csa28 = 1 or csa36 = 1 or csa18 = 1 or sa115 = 1 or csa64 = 1 or csa43 = 1 or sa367 = 1 or sa2445 = 1 or sa2446 = 1 or sa2449 = 1 or sa2450 = 1 or sa2456 = 1 or sa2457 = 1 or sa2461 = 1 or sa2793 = 1 or sa2876 = 1 or sa3111 = 1 or sa3159 = 1 or sa3182 = 1) and sa338 = 0 and sa400 = 0; otherwise 0
   inputs: C5a/C5aR1_complex (activates), CCL20 (activates), CCL5 (activates), CD40 (activates), COX2_rna (activates), IL15 (activates), IRF7 (activates), MMP14 (activates), RAF1 (activates), RELA/NFKB1_complex_M1 macrophage : nucleus_1 (activates), TLR1/TLR2_complex_M1 macrophage: Cytoplasmic membrane up (activates), TLR3/dsRNA_complex (activates), TLR4/Md2/CD14_complex (activates), IRF5_ubiquitinated_M1 macrophage : nucleus (activates), IFNGR1/IFNGR2_complex (activates), IFNAR1/IFNAR2_complex (activates), PPARg_rna (inhibits), CCL2_M1 macrophage : Extracellular Space (activates), IL23_M1 macrophage : Secreted components (activates), IL12_M1 macrophage : Secreted components (activates), IFNb_M1 macrophage : Secreted components (activates), IFNa_M1 macrophage : Secreted components (activates), TNF_M1 macrophage : Secreted components (activates), IL18_M1 macrophage : Secreted components (activates), IL1B_M1 macrophage : Secreted components (activates), C3 (activates), vcan (activates), ARRB2 (inhibits), AREG (activates), SEMA4A (activates), ICAM1 (activates)
- Matrix degradation_phenotype: level 1 if sa252 = 1 or sa220 = 1 or sa215 = 1 or sa2876 = 1; otherwise 0
   inputs: MMP3 (activates), MMP14 (activates), MMP9 (activates), vcan (activates)
- T cells activation_phenotype: level 1 if sa165 = 1 or sa171 = 1 or sa168 = 1 or sa2455 = 1 or sa2450 = 1 or sa3182 = 1; otherwise 0
   inputs: CD40 (activates), CD86 (activates), CD80 (activates), CSF2_M1 macrophage : Secreted components (activates), IFNa_M1 macrophage : Secreted components (activates), ICAM1 (activates)
- proliferation/survival_phenotype: level 1 if (sa248 = 1 or sa88 = 1 or sa243 = 1 or sa103 = 1 or sa153 = 1 or sa180 = 1 or sa15 = 1 or sa171 = 1 or sa129 = 1 or sa2 = 1 or sa231 = 1 or sa281 = 1 or sa285 = 1 or sa278 = 1 or sa92 = 1 or sa231 = 1 or sa208 = 1 or sa208 = 1 or sa403 = 1 or sa404 = 1 or sa404 = 1 or sa2446 = 1 or sa2447 = 1 or sa2452 = 1 or sa2454 = 1 or sa2455 = 1 or sa2457 = 1 or sa2461 = 1 or sa2876 = 1 or sa3111 = 1 or sa448 = 1 or sa2456 = 1) and sa300 = 0 and sa347 = 0; otherwise 0
   inputs: CCL4 (activates), XIAP (activates), TRAF1_rna (activates), CXCL1_M1 macrophage : Secreted components (activates), CXCL10 (activates), ERK1_phosphorylated_M1 macrophage : nucleus (activates), IL15 (activates), CD86 (activates), RAF1 (activates), p38 MAP KINASE_phosphorylated_M1 macrophage : nucleus (activates), BCL2 (activates), BCL2L1 (activates), Mcl1_rna (activates), MDM2_phosphorylated (activates), p21_rna (inhibits), p15_rna (inhibits), cFLIP (activates), BCL3_rna (activates), c-FOS_M1 macrophage : Cytoplasm_active (activates), c-JUN_phosphorylated_M1 macrophage : Cytoplasm (activates), IL12_M1 macrophage : Secreted components (activates), IL6_M1 macrophage : Secreted components (activates), IL8_M1 macrophage : Secreted components (activates), CCL2_M1 macrophage : Secreted components (activates), CSF2_M1 macrophage : Secreted components (activates), IL18_M1 macrophage : Secreted components (activates), IL1B_M1 macrophage : Secreted components (activates), vcan (activates), AREG (activates), HBGEF (activates), TNF_M1 macrophage : Secreted components (activates)
- osteoclastogenesis_phenotype: level 1 if sa403 = 1 or sa404 = 1 or sa2461 = 1; otherwise 0
   inputs: c-FOS_M1 macrophage : Cytoplasm_active (activates), c-JUN_phosphorylated_M1 macrophage : Cytoplasm (activates), IL1B_M1 macrophage : Secreted components (activates)
- IFNa_M1 macrophage : Extracellular Space: level 1 if sa2450 = 1; otherwise 0
   inputs: IFNa_M1 macrophage : Secreted components (activates)
- IFNb_M1 macrophage : Extracellular Space: level 1 if sa2449 = 1; otherwise 0
   inputs: IFNb_M1 macrophage : Secreted components (activates)
- MDM2_phosphorylated: level 1 if sa123 = 1; otherwise 0
   inputs: AKT1 (activates)
   Reference hsa04151+207
- p53_phosphorylated: level 1 if sa279 = 1 and sa24 = 1; otherwise 0
   inputs: p53 (activates), p38 MAP KINASE_phosphorylated_M1 macrophage : Cytoplasm (activates)
   Reference hsa04151+4193 Reference hsa04010+1432
- BCL2L1: level 1 if sa303 = 1 or sa281 = 1 and sa233 = 0 and sa286 = 0; otherwise 0
   inputs: BCL2L1_rna (activates), BCL2L1 (activates), BAD_M1 macrophage :Mitochondria membrane (inhibits), Bim (inhibits)
   Reference hsa04151+598 Reference hsa04210+10018
- Mcl1_rna: level 1 if csa49 = 1 and csa54 = 1 and csa89 = 1; otherwise 0
   inputs: STAT1/STAT2/IRF9_complex (activates), STAT1/STAT1_complex (activates), HIF1_complex (activates)
   PMID 24099156
   Reference hsa04151+4170 Reference hsa04630+4170
- Bim: level 1 if sa439 = 1; otherwise 0
   inputs: Bim_rna (activates)
- IFNg: level 1 if csa9 = 1 and sa192 = 1 and csa84 = 1; otherwise 0
   inputs: RELA/NFKB1_complex_M1 macrophage : nucleus_1 (activates), NFAT5 (activates), STAT4/STAT4_complex (activates)
   PMID 9374532
   Reference hsa04658+3458
- SOS1: level 1 if csa57 = 1; otherwise 0
   inputs: SHP2/GRB2_complex (activates)
   Reference hsa04630+6654
- HRAS: level 1 if sa295 = 1; otherwise 0
   inputs: SOS1 (activates)
   PMID 26617336
   Reference hsa04630+3265
- p21_rna: level 1 if csa54 = 1 and csa49 = 1 and csa63 = 1; otherwise 0
   inputs: STAT1/STAT1_complex (activates), STAT1/STAT2/IRF9_complex (activates), NICD/CSL/SKIP/MAML1/ep300_complex (activates)
   PMID 19091404
   Reference hsa04630+1026
- BCL2L1_rna: level 1 if csa49 = 1 and csa54 = 1; otherwise 0
   inputs: STAT1/STAT2/IRF9_complex (activates), STAT1/STAT1_complex (activates)
   Reference hsa04630+598
- NICD: level 1 if sa308 = 1; otherwise 0
   inputs: NCID (activates)
   Reference hsa04330+4851
- NCID: level 1 if csa60 = 1 and csa62 = 1; otherwise 0
   inputs: notch1/JAG1_complex (activates), gamma secretase complex_complex (activates)
- HES1_rna: level 1 if csa63 = 1; otherwise 0
   inputs: NICD/CSL/SKIP/MAML1/ep300_complex (activates)
   Reference hsa04330+3280
- HEY1_rna: level 1 if csa63 = 1; otherwise 0
   inputs: NICD/CSL/SKIP/MAML1/ep300_complex (activates)
   Reference hsa04330+43462
- IL18_rna: level 1 if sa192 = 1; otherwise 0
   inputs: NFAT5 (activates)
   PMID 21629436
- IL10_rna: level 1 if csa66 = 1 and sa436 = 1; otherwise 0
   inputs: STAT3/STAT3_complex (activates), FOXO1 (activates)
   PMID 25187566, PMID 27413250
- STAT3: level 1 if csa65 = 1 or csa78 = 1 or csa79 = 1 or csa273 = 1 or csa315 = 1; otherwise 0
   inputs: IL23R/IL12RB1/IL23/JAK1/TYK2_complex (activates), IL6/IL6R/IL6ST/JAK2_complex (activates), IL12RB/IL12/TYK2/JAK2_complex (activates), CCL21/CCR7/JAK2_complex (activates), IL11Ra/IL6ST/IL11/JAK1_complex (activates)
   PMID 27734410, PMID 16622035, PMID 22215012
   Reference hsa04630+6774 https://www.sinobiological.com/pathways/il12-signaling-pathway
- IL23_M1 macrophage : Extracellular Space: level 1 if sa2445 = 1; otherwise 0
   inputs: IL23_M1 macrophage : Secreted components (activates)
- p15_rna: level 1 if csa73 = 1; otherwise 0
   inputs: p300/SP1_complex (activates)
   Reference hsa04350+1030
- SARA: level 1 if (csa71 = 1 or csa306 = 1) and csa59 = 1; otherwise 0
   inputs: SMAD2/SARA_complex (activates), ARI/ARII/INHBA_complex (activates), ARI/ARII/INHBB_complex (activates)
   PMID 31416681
   Reference hsa04350+7046
- SMAD2_phosphorylated: level 1 if (csa71 = 1 or csa306 = 1) and csa59 = 1; otherwise 0
   inputs: SMAD2/SARA_complex (activates), ARI/ARII/INHBA_complex (activates), ARI/ARII/INHBB_complex (activates)
   PMID 31416681
   Reference hsa04350+7046
- SOCS3_rna: level 1 if csa9 = 1 and sa54 = 1 and csa66 = 1; otherwise 0
   inputs: RELA/NFKB1_complex_M1 macrophage : nucleus_1 (activates), AP-1_phosphorylated (activates), STAT3/STAT3_complex (activates)
   PMID 25120543, PMID 15998644
   Reference hsa04668+9021
- hif1a_rna: level 1 if csa66 = 1 and csa9 = 1; otherwise 0
   inputs: STAT3/STAT3_complex (activates), RELA/NFKB1_complex_M1 macrophage : nucleus_1 (activates)
   PMID 16007214, PMID 25367569, PMID 25367569
- IL1B_rna: level 1 if csa9 = 1 and sa115 = 1 and sa192 = 1 and sa54 = 1; otherwise 0
   inputs: RELA/NFKB1_complex_M1 macrophage : nucleus_1 (activates), IRF5_ubiquitinated_M1 macrophage : nucleus (activates), NFAT5 (activates), AP-1_phosphorylated (activates)
   PMID 21629436
   Reference hsa04064+3553 Reference hsa04620+3553 Reference hsa04668+3553
- p53_ubiquitinated: level 1 if sa279 = 1 and sa278 = 1; otherwise 0
   inputs: p53 (activates), MDM2_phosphorylated (activates)
   Reference hsa04151+7157
- CCL2_M1 macrophage : Extracellular Space: level 1 if sa2454 = 1; otherwise 0
   inputs: CCL2_M1 macrophage : Secreted components (activates)
- CSF1_rna: level 1 if csa9 = 1 and sa54 = 1; otherwise 0
   inputs: RELA/NFKB1_complex_M1 macrophage : nucleus_1 (activates), AP-1_phosphorylated (activates)
   Reference hsa04668+1435
- SOCS3: level 1 if sa352 = 1; otherwise 0
   inputs: SOCS3_rna (activates)
- STAT4: level 1 if csa79 = 1 or csa315 = 1; otherwise 0
   inputs: IL12RB/IL12/TYK2/JAK2_complex (activates), IL11Ra/IL6ST/IL11/JAK1_complex (activates)
   https://www.sinobiological.com/pathways/il12-signaling-pathway
- IL12RB1_rna: level 1 if csa84 = 1; otherwise 0
   inputs: STAT4/STAT4_complex (activates)
   Reference hsa04658+3594
- IL12RB2_rna: level 1 if csa84 = 1; otherwise 0
   inputs: STAT4/STAT4_complex (activates)
   Reference hsa04658+3595
- IL4_rna: level 1 if csa66 = 1; otherwise 0
   inputs: STAT3/STAT3_complex (activates)
   PMID 31481496
- Vegfa_rna: level 1 if sa192 = 1 and csa9 = 1 and csa66 = 1; otherwise 0
   inputs: NFAT5 (activates), RELA/NFKB1_complex_M1 macrophage : nucleus_1 (activates), STAT3/STAT3_complex (activates)
   PMID 27520842, PMID 16007214
   Reference hsa04668+7424
- Vegfb_rna: level 1 if sa192 = 1 and csa9 = 1 and csa84 = 1; otherwise 0
   inputs: NFAT5 (activates), RELA/NFKB1_complex_M1 macrophage : nucleus_1 (activates), STAT4/STAT4_complex (activates)
   PMID 27520842, PMID 16007214
   Reference hsa04668+7424
- CXCL12_M1 macrophage : Extracellular Space: level 1 if sa2453 = 1; otherwise 0
   inputs: CXCL12_M1 macrophage : Secreted components (activates)
- ARRB2: level 1 if csa85 = 1 or csa272 = 1 or csa276 = 1; otherwise 0
   inputs: ACKR3/CXCL12_complex (activates), CCL21/CCR7_complex (activates), CXCL13/ACKR4_complex (activates)
   PMID 22457824, PMID 24319779
   Reference hsa04062+409
- GNAI1: level 1 if (csa86 = 1 or csa92 = 1 or csa272 = 1 or csa377 = 1) and csa88 = 1; otherwise 0
   inputs: GNB/GNG/GNAI1_complex (activates), CCL2/CCR2_complex (activates), CXCR1/IL8_complex (activates), CCL21/CCR7_complex (activates), CXCL1/CXCR1_complex (activates)
   Reference hsa04062+1230 Reference hsa04062+3577
- c-FOS_M1 macrophage : Cytoplasm_active: level 1 if sa406 = 1 and sa407 = 1; otherwise 0
   inputs: c-FOS_M1 macrophage : Cytoplasm (activates), TSG6 (activates)
   PMID 7876106
- c-JUN_phosphorylated_M1 macrophage : Cytoplasm: level 1 if (sa62 = 1 or sa52 = 1) and sa405 = 1; otherwise 0
   inputs: c-JUN (activates), JNK1_phosphorylated_M1 macrophage : Cytoplasm (activates), ERK1_phosphorylated_M1 macrophage : Cytoplasm (activates)
   PMID 11242034, PMID 22606284
- c-JUN: level 1 if sa194 = 1; otherwise 0
   inputs: c-JUN_rna (activates)
- c-FOS_M1 macrophage : Cytoplasm: level 1 if sa211 = 1; otherwise 0
   inputs: c-FOS_rna (activates)
- c-FOS_M1 macrophage : nucleus: level 1 if sa403 = 1; otherwise 0
   inputs: c-FOS_M1 macrophage : Cytoplasm_active (activates)
- c-JUN_phosphorylated_M1 macrophage : nucleus: level 1 if sa404 = 1; otherwise 0
   inputs: c-JUN_phosphorylated_M1 macrophage : Cytoplasm (activates)
- Hif1a: level 1 if sa355 = 1; otherwise 0
   inputs: hif1a_rna (activates)
- NLRP3_rna: level 1 if csa9 = 1; otherwise 0
   inputs: RELA/NFKB1_complex_M1 macrophage : nucleus_1 (activates)
   PMID 31036962
- IL18_M1 macrophage : Cytoplasm: level 1 if sa321 = 1; otherwise 0
   inputs: IL18_rna (activates)
- IL1B_M1 macrophage : Cytoplasm: level 1 if sa358 = 1; otherwise 0
   inputs: IL1B_rna (activates)
- NLRP3: level 1 if sa417 = 1; otherwise 0
   inputs: NLRP3_rna (activates)
- FASL_M1 macrophage : Extracellular Space: level 1 if sa2451 = 1; otherwise 0
   inputs: FASL_M1 macrophage : Secreted components (activates)
- FAS: level 1 if sa201 = 1; otherwise 0
   inputs: FAS_rna (activates)
- DAXX: level 1 if csa91 = 1; otherwise 0
   inputs: FASL/FAS_complex (activates)
   Reference hsa04210+355
- FOXO1_phosphorylated_acetylated: level 1 if sa433 = 1 and sa123 = 1; otherwise 0
   inputs: FOXO1_acetylated_M1 macrophage : Cytoplasm (activates), AKT1 (activates)
   Reference hsa04151+207
- FOXO1_acetylated_M1 macrophage : nucleus: level 1 if sa433 = 1 and sa123 = 0; otherwise 0
   inputs: FOXO1_acetylated_M1 macrophage : Cytoplasm (activates), AKT1 (inhibits)
   PMID 21440011
   Reference hsa04151+207 Reference hsa04210+331
- FOXO1: level 1 if sa435 = 1 and sa437 = 1; otherwise 0
   inputs: FOXO1_acetylated_M1 macrophage : nucleus (activates), Sirt1 (activates)
   PMID 16076959
- Bim_rna: level 1 if sa436 = 1; otherwise 0
   inputs: FOXO1 (activates)
- IL8_M1 macrophage : Extracellular Space: level 1 if sa2452 = 1; otherwise 0
   inputs: IL8_M1 macrophage : Secreted components (activates)
- Src: level 1 if sa402 = 1; otherwise 0
   inputs: GNAI1 (activates)
   Reference hsa04062+6714
- IL23_M1 macrophage : Secreted components: level 1 if csa9 = 1 and sa54 = 1; otherwise 0
   inputs: RELA/NFKB1_complex_M1 macrophage : nucleus_1 (activates), AP-1_phosphorylated (activates)
   PMID 21515794
- IL12_M1 macrophage : Secreted components: level 1 if csa9 = 1 and sa54 = 1 and sa115 = 1; otherwise 0
   inputs: RELA/NFKB1_complex_M1 macrophage : nucleus_1 (activates), AP-1_phosphorylated (activates), IRF5_ubiquitinated_M1 macrophage : nucleus (activates)
   PMID 7565674, PMID 11955951
   Reference hsa04620+3592 Reference hsa04620+3663
- IL6_M1 macrophage : Secreted components: level 1 if sa192 = 1 and csa9 = 1 and sa115 = 1; otherwise 0
   inputs: NFAT5 (activates), RELA/NFKB1_complex_M1 macrophage : nucleus_1 (activates), IRF5_ubiquitinated_M1 macrophage : nucleus (activates)
   Reference hsa04620+3569 Reference hsa04668+K05405 Reference hsa04024+5594
- IFNb_M1 macrophage : Secreted components: level 1 if sa142 = 1 and sa139 = 1; otherwise 0
   inputs: IRF7 (activates), IRF3_phosphorylated (activates)
   Reference hsa04620+3661 Reference hsa04620+3665
- IFNa_M1 macrophage : Secreted components: level 1 if sa142 = 1 and sa139 = 1; otherwise 0
   inputs: IRF7 (activates), IRF3_phosphorylated (activates)
   Reference hsa04620+3661
- FASL_M1 macrophage : Secreted components: level 1 if sa436 = 1; otherwise 0
   inputs: FOXO1 (activates)
- IL8_M1 macrophage : Secreted components: level 1 if csa9 = 1 and sa54 = 1 and sa115 = 1; otherwise 0
   inputs: RELA/NFKB1_complex_M1 macrophage : nucleus_1 (activates), AP-1_phosphorylated (activates), IRF5_ubiquitinated_M1 macrophage : nucleus (activates)
   Reference hsa04064+3576 Reference hsa04620+3576 Reference hsa04620+3663
- CXCL12_M1 macrophage : Secreted components: level 1 if csa89 = 1; otherwise 0
   inputs: HIF1_complex (activates)
   PMID 24099156
- CCL2_M1 macrophage : Secreted components: level 1 if csa9 = 1 and sa192 = 1 and sa54 = 1; otherwise 0
   inputs: RELA/NFKB1_complex_M1 macrophage : nucleus_1 (activates), NFAT5 (activates), AP-1_phosphorylated (activates)
   PMID 23583295, PMID 28192374, PMID 27413250
   Reference hsa04668+6347
- CSF2_M1 macrophage : Secreted components: level 1 if csa9 = 1 and sa54 = 1 and sa192 = 1; otherwise 0
   inputs: RELA/NFKB1_complex_M1 macrophage : nucleus_1 (activates), AP-1_phosphorylated (activates), NFAT5 (activates)
   PMID 2406568, PMID 28396011
   Reference hsa04668+K05427 Reference hsa04668+1437
- TNF_M1 macrophage : Secreted components: level 1 if sa79 = 1; otherwise 0
   inputs: TNFA_gene (activates)
- IL18_M1 macrophage : Secreted components: level 1 if sa419 = 1 and csa90 = 1; otherwise 0
   inputs: IL18_M1 macrophage : Cytoplasm (activates), NLRP3 INFLAMMASOME_complex (activates)
   PMID 31036962
- IL1B_M1 macrophage : Secreted components: level 1 if sa420 = 1 and csa90 = 1; otherwise 0
   inputs: IL1B_M1 macrophage : Cytoplasm (activates), NLRP3 INFLAMMASOME_complex (activates)
   PMID 31036962
- CD84: level 1 if csa66 = 1; otherwise 0
   inputs: STAT3/STAT3_complex (activates)
   Chea : TF binding sites profiles
- IKK2_phosphorylated: level 1 if sa2541 = 1; otherwise 0
   inputs: PRKCQ (activates)
   PMID 10648602
- NFKBIE: level 1 if csa279 = 0; otherwise 0
   inputs: IKK1/IKK2_complex (inhibits)
   PMID 15352157
- EDN1: level 1 if csa72 = 1; otherwise 0
   inputs: RELA/NFKB1_complex_M1 macrophage : nucleus (activates)
   Reference hsa04668+1906
- vcan: level 1 if csa84 = 1; otherwise 0
   inputs: STAT4/STAT4_complex (activates)
   Chea : TF binding sites profiles
- AREG: level 1 if csa66 = 1; otherwise 0
   inputs: STAT3/STAT3_complex (activates)
   Chea : TF binding sites profiles
- CD40LG: level 1 if csa54 = 1; otherwise 0
   inputs: STAT1/STAT1_complex (activates)
   Chea : TF binding sites profiles
- SEMA4A: level 1 if sa54 = 1; otherwise 0
   inputs: AP-1_phosphorylated (activates)
   Chea : TF binding sites profiles
- ICAM1: level 1 if csa72 = 1; otherwise 0
   inputs: RELA/NFKB1_complex_M1 macrophage : nucleus (activates)
   Reference hsa04668+3383
- RHOA: level 1 if csa386 = 1; otherwise 0
   inputs: GNA12/GNA13_complex (activates)
   PMID 17604107
- PTPN6_M1 macrophage : Cytoplasm_active: level 1 if sa289 = 1 and csa396 = 1; otherwise 0
   inputs: PTPN6_M1 macrophage : Cytoplasm (activates), HLA-B/LILRB1_complex (activates)
   Reference hsa04662+10288
- SYK: level 1 if sa3309 = 0; otherwise 0
   inputs: PTPN6_M1 macrophage : Cytoplasm_active (inhibits)
   Reference hsa04662+6850
- PIK3AP1_phosphorylated: level 1 if sa3311 = 1; otherwise 0
   inputs: SYK (activates)
   Reference hsa04662+118788
- CRKL_phosphorylated: level 1 if csa46 = 1; otherwise 0
   inputs: IFNAR1/IFNAR2/IFNa/JAK1/Tyk2_complex (activates)
   PMID 9872990
- STAT5_phosphorylated: level 1 if csa46 = 1; otherwise 0
   inputs: IFNAR1/IFNAR2/IFNa/JAK1/Tyk2_complex (activates)
   PMID 9872990
- c-Myc_rna: level 1 if csa405 = 1; otherwise 0
   inputs: STAT5/CRKL_complex (activates)
   PMID 29728695
- CXCL16: level 1 if csa72 = 1; otherwise 0
   inputs: RELA/NFKB1_complex_M1 macrophage : nucleus (activates)
   PMID 33880989
- LTA: level 1 if sa54 = 1; otherwise 0
   inputs: AP-1_phosphorylated (activates)
   Chea : TF binding sites profiles
- HMGB1: level 1 if csa66 = 1; otherwise 0
   inputs: STAT3/STAT3_complex (activates)
   Chea : TF binding sites profiles